A KEGG module

[Reaction steps]
(1) (19E)-Geissoschizine => 3,17-Didehydrostemmadenine. (19E)-Geissoschizine + Oxygen + [Reduced NADPH---hemoprotein reductase] + H+ <=> 3,17-Didehydrostemmadenine + [Oxidized NADPH---hemoprotein reductase] + 2 H2O (R13342, EC 1.14.19.80); catalysed by (19E)-geissoschizine oxidase (GO, K27780).
(2) 3,17-Didehydrostemmadenine => 17-Dehydrostemmadenine. 17-Dehydrostemmadenine + NADP+ <=> 3,17-Didehydrostemmadenine + NADPH (R13348, EC 1.5.1.56); catalysed by 3,17-didehydrostemmadenine reductase (REDOX1, K27789).
(3) 17-Dehydrostemmadenine => Stemmadenine. Stemmadenine + NADP+ <=> 17-Dehydrostemmadenine + NADPH + H+ (R13349, EC 1.1.1.439); catalysed by 17-dehydrostemmadenine reductase (REDOX2, K27790).
(4) Stemmadenine => Stemmadenine acetate. Stemmadenine + Acetyl-CoA <=> Stemmadenine acetate + CoA (R13343, EC 2.3.1.323); catalysed by stemmadenine O-acetyltransferase (SAT, K27791).
(5) Stemmadenine acetate => Precondylocarpine acetate. Stemmadenine acetate + Oxygen <=> Precondylocarpine acetate + Hydrogen peroxide (R13344, EC 1.21.3.11); catalysed by precondylocarpine acetate synthase (PAS, K27792).
(6) Precondylocarpine acetate => Dihydroprecondylocarpine acetate. Dihydroprecondylocarpine acetate + NADP+ <=> Precondylocarpine acetate + NADPH + H+ (R13345, EC 1.3.1.128); catalysed by dihydroprecondylocarpine acetate synthase (DPAS, K27793).
(7) Dihydroprecondylocarpine acetate => Dehydrosecodine. Dihydroprecondylocarpine acetate <=> Dehydrosecodine + Acetate (R13376, EC 1.3.1.128).
(8) Dehydrosecodine => Tabersonine. Dehydrosecodine <=> Tabersonine (R13346, EC 5.5.1.38); catalysed by tabersonine synthase (TS, K27795).
(9) Tabersonine => 16-Hydroxytabersonine. Tabersonine + [Reduced NADPH---hemoprotein reductase] + Oxygen <=> 16-Hydroxytabersonine + [Oxidized NADPH---hemoprotein reductase] + H2O (R05855, EC 1.14.14.103); catalysed by tabersonine 16-hydroxylase (CYP71D12, K12696).
(10) 16-Hydroxytabersonine => 16-Methoxytabersonine. 16-Hydroxytabersonine + S-Adenosyl-L-methionine <=> 16-Methoxytabersonine + S-Adenosyl-L-homocysteine + H+ (R05885, EC 2.1.1.94); catalysed by tabersonine 16-O-methyltransferase (K21895).
(11) 16-Methoxytabersonine => (3R)-3-Hydroxy-16-methoxy-1,2-didehydro-2,3-dihydrotabersonine. 16-Methoxytabersonine + [Reduced NADPH---hemoprotein reductase] + Oxygen <=> (3R)-3-Hydroxy-16-methoxy-1,2-didehydro-2,3-dihydrotabersonine + [Oxidized NADPH---hemoprotein reductase] + H2O (R11810, EC 1.14.14.50); catalysed by tabersonine 3-oxygenase (CYP71D1, K22365).
(12) (3R)-3-Hydroxy-16-methoxy-1,2-didehydro-2,3-dihydrotabersonine => 16-Methoxy-2,3-dihydro-3-hydroxytabersonine. 16-Methoxy-2,3-dihydro-3-hydroxytabersonine + Acceptor <=> (3R)-3-Hydroxy-16-methoxy-1,2-didehydro-2,3-dihydrotabersonine + Reduced acceptor (R11777, EC 1.1.99.41); catalysed by 3-hydroxy-1,2-didehydro-2,3-dihydrotabersonine reductase (T3R, K22323).
(13) 16-Methoxy-2,3-dihydro-3-hydroxytabersonine => Desacetoxyvindoline. S-Adenosyl-L-methionine + 16-Methoxy-2,3-dihydro-3-hydroxytabersonine <=> S-Adenosyl-L-homocysteine + Desacetoxyvindoline (R04013, EC 2.1.1.99); catalysed by 3-hydroxy-16-methoxy-2,3-dihydrotabersonine N-methyltransferase (NMT, K21896).
(14) Desacetoxyvindoline => Deacetylvindoline. Desacetoxyvindoline + 2-Oxoglutarate + Oxygen <=> Deacetylvindoline + Succinate + CO2 (R05857, EC 1.14.11.20); catalysed by deacetoxyvindoline 4-hydroxylase (D4H, K12697).
(15) Deacetylvindoline => Vindoline. Acetyl-CoA + Deacetylvindoline <=> CoA + Vindoline (R03230, EC 2.3.1.107); catalysed by deacetylvindoline O-acetyltransferase (DAT, K12698).
(16) From the product of step 7: Dehydrosecodine => Catharanthine. Dehydrosecodine <=> Catharanthine (R13347, EC 5.5.1.37); catalysed by catharanthine synthase (CS, K27794).
(17) Vindoline + Catharanthine => 3',4'-Anhydrovinblastine. Vindoline + Catharanthine <=> 3',4'-Anhydrovinblastine (R05858); catalysed by peroxidase PRX1 (PRX1, K27796). Genes: Arabidopsis AT1G71695.
(18) 3',4'-Anhydrovinblastine => Vinblastine. 3',4'-Anhydrovinblastine <=> Vinblastine (R05859).

[Required orthologs, block by block]
(1) (19E)-geissoschizine oxidase (GO, K27780)
(2) 3,17-didehydrostemmadenine reductase (REDOX1, K27789)
(3) 17-dehydrostemmadenine reductase (REDOX2, K27790)
(4) stemmadenine O-acetyltransferase (SAT, K27791)
(5) precondylocarpine acetate synthase (PAS, K27792)
(6) dihydroprecondylocarpine acetate synthase (DPAS, K27793)
(7) tabersonine synthase (TS, K27795)
(8) tabersonine 16-hydroxylase (CYP71D12, K12696)
(9) tabersonine 16-O-methyltransferase (K21895)
(10) tabersonine 3-oxygenase (CYP71D1, K22365)
(11) 3-hydroxy-1,2-didehydro-2,3-dihydrotabersonine reductase (T3R, K22323)
(12) 3-hydroxy-16-methoxy-2,3-dihydrotabersonine N-methyltransferase (NMT, K21896)
(13) deacetoxyvindoline 4-hydroxylase (D4H, K12697)
(14) deacetylvindoline O-acetyltransferase (DAT, K12698)
(15) catharanthine synthase (CS, K27794)
(16) peroxidase PRX1 (PRX1, K27796)
(17) a step with no known enzyme

[Logical definition]
K27780 K27789 K27790 K27791 K27792 K27793 K27795 K12696 K21895 K22365 K22323 K21896 K12697 K12698 K27794 K27796 --

Name of this module: Vinblastine biosynthesis, geissoschizine => vinblastine
KEGG module M00965
Class: Pathway modules > Biosynthesis of other secondary metabolites > Biosynthesis of phytochemical compounds

[Pathways]
  Indole alkaloid biosynthesis (map00901)
  Metabolic pathways (map01100)
  Biosynthesis of secondary metabolites (map01110)

[References]
  Ahmad B et al. Structural and functional characterization of the Vindoline biosynthesis pathway enzymes of Catharanthus roseus. J Mol Model 24:53 (2018) doi:10.1007/s00894-018-3590-2
  Vazquez-Flota F et al. Molecular cloning and characterization of desacetoxyvindoline-4-hydroxylase, a 2-oxoglutarate dependent-dioxygenase involved in the biosynthesis of vindoline in Catharanthus roseus (L.) G. Don. Plant Mol Biol 34:935-48 (1997) PMID:9290645
  Qu Y et al. Solution of the multistep pathway for assembly of corynanthean, strychnos, iboga, and aspidosperma monoterpenoid indole alkaloids from 19E-geissoschizine. Proc Natl Acad Sci U S A 115:3180-3185 (2018) doi:10.1073/pnas.1719979115
  Zhang J et al. A microbial supply chain for production of the anti-cancer drug vinblastine. Nature 609:341-347 (2022) doi:10.1038/s41586-022-05157-3
